2,6-difluoro-N-(1-(4-hydroxy-2-(trifluoromethyl)benzyl)-1H-pyrazol-3-yl)benzamide
Rattus norvegicus, Comparative Toxicogenomics Database, MeSH C583716

Interactions in context:
- 2,6-difluoro-N-(1-(4-hydroxy-2-(trifluoromethyl)benzyl)-1H-pyrazol-3-yl)benzamide inhibits the reaction [Ethanol results in increased secretion of ALT protein] (PMID 26033013)
- 2,6-difluoro-N-(1-(4-hydroxy-2-(trifluoromethyl)benzyl)-1H-pyrazol-3-yl)benzamide inhibits the reaction [Ethanol results in increased expression of BAX protein] (PMID 26033013)
- 2,6-difluoro-N-(1-(4-hydroxy-2-(trifluoromethyl)benzyl)-1H-pyrazol-3-yl)benzamide inhibits the reaction [Ethanol results in increased cleavage of CASP3 protein] (PMID 26033013)
- 2,6-difluoro-N-(1-(4-hydroxy-2-(trifluoromethyl)benzyl)-1H-pyrazol-3-yl)benzamide inhibits the reaction [Ethanol results in increased expression of ORAI1 protein] (PMID 26033013)
- 2,6-difluoro-N-(1-(4-hydroxy-2-(trifluoromethyl)benzyl)-1H-pyrazol-3-yl)benzamide inhibits the reaction [Ethanol results in increased expression of STIM1 protein] (PMID 26033013)

Effects on cell and tissue processes:
- 2,6-difluoro-N-(1-(4-hydroxy-2-(trifluoromethyl)benzyl)-1H-pyrazol-3-yl)benzamide inhibits the reaction [Ethanol results in increased apoptotic process], in Liver, Cell Line (PMID 26033013)
- 2,6-difluoro-N-(1-(4-hydroxy-2-(trifluoromethyl)benzyl)-1H-pyrazol-3-yl)benzamide inhibits the reaction [Ethanol results in decreased cell population proliferation], in Liver, Cell Line (PMID 26033013)
- 2,6-difluoro-N-(1-(4-hydroxy-2-(trifluoromethyl)benzyl)-1H-pyrazol-3-yl)benzamide inhibits the reaction [Ethanol results in increased negative regulation of mitotic cell cycle], in Liver, Cell Line (PMID 26033013)
- 2,6-difluoro-N-(1-(4-hydroxy-2-(trifluoromethyl)benzyl)-1H-pyrazol-3-yl)benzamide inhibits the reaction [Ethanol affects regulation of cytosolic calcium ion concentration], in Liver, Cell Line (PMID 26033013)
- 2,6-difluoro-N-(1-(4-hydroxy-2-(trifluoromethyl)benzyl)-1H-pyrazol-3-yl)benzamide inhibits the reaction [Ethanol affects regulation of mitochondrial membrane potential], in Liver, Cell Line (PMID 26033013)
